5,10-methenyltetrahydromethanopterin hydrogenase
Rhea reaction RHEA:20017

Enzyme classification: EC 1.12.98.2, 5,10-methenyltetrahydromethanopterin hydrogenase
Equation: 5,10-methenyl-5,6,7,8-tetrahydromethanopterin + H2 = 5,10-methylenetetrahydromethanopterin + H(+)
Left side:
- 5,10-methenyl-5,6,7,8-tetrahydromethanopterin [5,10-(methanylylidene)tetrahydromethanopterin(2−)]: CHEBI:58337; formula C31H41N6O16P, charge -2; SMILES C[C@@H]1Nc2nc(N)[nH]c(=O)c2[N+]2=CN(c3ccc(C[C@H](O)[C@H](O)[C@H](O)CO[C@H]4O[C@H](COP(=O)([O-])O[C@@H](CCC(=O)[O-])C(=O)[O-])[C@@H](O)[C@H]4O)cc3)[C@H](C)[C@@H]12
- H2 [dihydrogen]: CHEBI:18276; formula H2, charge 0; SMILES [H][H]
Right side:
- 5,10-methylenetetrahydromethanopterin [5,10-methylenetetrahydromethanopterin(3−)]: CHEBI:57818; formula C31H42N6O16P, charge -3; SMILES C[C@@H]1Nc2nc(N)[nH]c(=O)c2N2CN(c3ccc(C[C@H](O)[C@H](O)[C@H](O)CO[C@H]4O[C@H](COP(=O)([O-])O[C@@H](CCC(=O)[O-])C(=O)[O-])[C@@H](O)[C@H]4O)cc3)[C@H](C)[C@@H]12
- H(+) [hydron]: CHEBI:15378; formula H, charge 1; SMILES [H+]
Reaction SMILES (left to right): [H][C@]12[C@H](C)NC3=C(C(=O)NC(N)=N3)[N+]1=CN(C1=CC=C(C[C@H](O)[C@H](O)[C@H](O)CO[C@H]3O[C@H](COP(=O)([O-])O[C@@H](CCC(=O)[O-])C(=O)[O-])[C@@H](O)[C@H]3O)C=C1)[C@@H]2C.[H][H]>>[H][C@]12[C@H](C)NC3=C(C(=O)NC(N)=N3)N1CN(C1=CC=C(C[C@H](O)[C@H](O)[C@H](O)CO[C@H]3O[C@H](COP(=O)([O-])O[C@@H](CCC(=O)[O-])C(=O)[O-])[C@@H](O)[C@H]3O)C=C1)[C@@H]2C.[H+]
Status: approved, chemically balanced.
Gene Ontology function: GO:0047068 N5,N10-methenyltetrahydromethanopterin hydrogenase activity
Cross-references: MetaCyc H2-METHYLENE-THMPT-DEHYDRO-RXN; KEGG R04455

Enzymes curated in Swiss-Prot (13 proteins, 13 organisms):
- Methanopyrus kandleri (strain AV19 / DSM 6324 / JCM 9639 / NBRC 100938): hmd, 5,10-methenyltetrahydromethanopterin hydrogenase (Q02394; physiological direction left-to-right and right-to-left; experimental; PMID:1772345)
- Methanothermobacter marburgensis (strain ATCC BAA-927 / DSM 2133 / JCM 14651 / NBRC 100331 / OCM 82 / Marburg) (Methanobacterium thermoautotrophicum): hmd, 5,10-methenyltetrahydromethanopterin hydrogenase (P32440; physiological direction left-to-right and right-to-left; experimental; PMID:1521540, PMID:1765081)
- Methanothermobacter wolfeii (Methanobacterium wolfei): hmd, 5,10-methenyltetrahydromethanopterin hydrogenase (P32441; experimental; PMID:1521540)
- Methanothermococcus thermolithotrophicus (Methanococcus thermolithotrophicus): hmd, 5,10-methenyltetrahydromethanopterin hydrogenase (Q50759; experimental; PMID:8599536)
- Methanocaldococcus jannaschii (strain ATCC 43067 / DSM 2661 / JAL-1 / JCM 10045 / NBRC 100440) (Methanococcus jannaschii): hmd, 5,10-methenyltetrahydromethanopterin hydrogenase (Q58194)
- Methanococcus maripaludis (strain C5 / ATCC BAA-1333): hmd, 5,10-methenyltetrahydromethanopterin hydrogenase (A4G064; by sequence model)
- Methanococcus maripaludis (strain C7 / ATCC BAA-1331): hmd, 5,10-methenyltetrahydromethanopterin hydrogenase (A6VIB6; by sequence model)
- Methanococcus maripaludis (strain DSM 14266 / JCM 13030 / NBRC 101832 / S2 / LL): hmd, 5,10-methenyltetrahydromethanopterin hydrogenase (Q6M0Z1; by sequence model)
- Methanococcus vannielii (strain ATCC 35089 / DSM 1224 / JCM 13029 / OCM 148 / SB): hmd, 5,10-methenyltetrahydromethanopterin hydrogenase (A6URB0; by sequence model)
- Methanococcus voltae: hmd, 5,10-methenyltetrahydromethanopterin hydrogenase (Q50840)
- Methanothermobacter thermautotrophicus (Methanobacterium thermoformicicum): hmd, 5,10-methenyltetrahydromethanopterin hydrogenase (Q50758)
- Methanothermobacter thermautotrophicus (strain ATCC 29096 / DSM 1053 / JCM 10044 / NBRC 100330 / Delta H) (Methanobacterium thermoautotrophicum): hmd, 5,10-methenyltetrahydromethanopterin hydrogenase (O27211)
- Methanothermobacter thermautotrophicus (strain Winter) (Methanobacterium thermoautotrophicum): hmd, 5,10-methenyltetrahydromethanopterin hydrogenase (P81221)

Literature: PMID:8599536, PMID:7628605, PMID:8142403, PMID:628605
